Organism: Homo sapiens
Source: CORUM
Cell line: primary human aortic smooth muscle cells (VSMCs)
Purification: coimmunoprecipitation; fluorescence technology; western blot
Reference: PMID 29520069

Subunits (2):
- HDAC9 (histone deacetylase 9): Histone deacetylase 9
- SMARCA4 (SWI/SNF related BAF chromatin remodeling complex subunit ATPase 4): Transcription activator BRG1

Complex: HDAC9-SMARCA4 complex
The HDAC9–BRG1 complex may associate with nuclear RNAs to regulate chromatin-remodelling events. The nuclear localization of HDAC9 is completely dependent on the expression of MALAT1. The HDAC9-MALAT1-BRG1 complex mediates smooth muscle dysfunction in thoracic aortic aneurysm. The complex binds chromatin and represses contractile protein gene expression in association with gain of histone H3-lysine 27 trimethylation modifications. Disruption of Malat1 or Hdac9 restores contractile protein expression, improves aortic mural architecture, and inhibits experimental aneurysm growth (PMID: 29520069).
Synonyms: HDAC9-BRG1 complex
Functions: nucleus; chromatin remodeling; histone deacetylase binding
